acadvl (ZFIN:ZDB-GENE-030131-899)
Organism: Danio rerio
Type: Gene Ontology causal activity model

Annotated activities:
- acadvl acts causally upstream of or within head development [mutant phenotype: PMID 25439725]